Organism: Methanosarcina acetivorans (strain ATCC 35395 / DSM 2834 / JCM 12185 / C2A)

Member: Phosphomevalonate dehydratase small subunit, gene MA_0244, UniProt Q8TU30, EC 4.2.1.182
  (R)-5-phosphomevalonate => (2E)-3-methyl-5-phosphooxypent-2-enoate + H2O [RHEA:78975]
  Evidence for the pathway: by sequence model

Pathway: isopentenyl diphosphate biosynthesis via mevalonate pathway (isoprenoid biosynthesis) in Methanosarcina acetivorans (strain ATCC 35395 / DSM 2834 / JCM 12185 / C2A).
